ADRBK1 (G protein-coupled receptor kinase 2)
Cricetulus griseus, PhosphoSitePlus kinase-substrate dataset

Notation: residue and position, then seven residues on each side, with modifiable residues in lower case

Substrates (1):
- Adra1b (adrenoceptor alpha 1B): S404 RSQsRKDsLDDsGsC (in vivo, cow kinase); S408 RKDsLDDsGsCMSGS (in vivo, cow kinase); S410 DsLDDsGsCMSGSQR (in vivo, cow kinase)
